IMP biosynthesis via de novo pathway in Bordetella parapertussis (strain 12822 / ATCC BAA-587 / NCTC 13253)

Class: Purine metabolism

Sub-pathway: 5-amino-1-(5-phospho-D-ribosyl)imidazole-4-carboxamide from 5-amino-1-(5-phospho-D-ribosyl)imidazole-4-carboxylate
Step 1 of 2: Phosphoribosylaminoimidazole-succinocarboxamide synthase, gene purC (BPP1194), UniProt Q7WB15, EC 6.3.2.6
  5-amino-1-(5-phospho-D-ribosyl)imidazole-4-carboxylate + L-aspartate + ATP = (2S)-2-[5-amino-1-(5-phospho-beta-D-ribosyl)imidazole-4-carboxamido]succinate + ADP + phosphate + 2 H(+) [RHEA:22628]
  Evidence for the pathway: by sequence model

Sub-pathway: N(2)-formyl-N(1)-(5-phospho-D-ribosyl)glycinamide from N(1)-(5-phospho-D-ribosyl)glycinamide (formate route)
Step 1 of 1: Formate-dependent phosphoribosylglycinamide formyltransferase, gene purT (BPP4027), UniProt Q7W3K5, EC 6.3.1.21
  N(1)-(5-phospho-beta-D-ribosyl)glycinamide + formate + ATP => N(2)-formyl-N(1)-(5-phospho-beta-D-ribosyl)glycinamide + ADP + phosphate + H(+) [RHEA:24829]
  Evidence for the pathway: by sequence model

Sub-pathway: 5-amino-1-(5-phospho-D-ribosyl)imidazole from N(2)-formyl-N(1)-(5-phospho-D-ribosyl)glycinamide
Step 2 of 2: Phosphoribosylformylglycinamidine cyclo-ligase, gene purM (BPP3625), UniProt Q7W4N4, EC 6.3.3.1
  2-formamido-N(1)-(5-O-phospho-beta-D-ribosyl)acetamidine + ATP = 5-amino-1-(5-phospho-beta-D-ribosyl)imidazole + ADP + phosphate + H(+) [RHEA:23032]
  Location: Cytoplasm
  Evidence for the pathway: by sequence model
